Aph1b (MGI:MGI:3522097)
GO-CAM causal activity model. Organism: Mus musculus.

Annotated activities:
- Aph1b acts causally upstream of or within amyloid-beta formation [genetic interaction: PMID 16371134]
- Aph1b acts causally upstream of or within prepulse inhibition (occurs in brain) [genetic interaction: PMID 18626010]
- Aph1b acts causally upstream of or within synaptic transmission, dopaminergic (occurs in brain) [genetic interaction: PMID 18626010]
- Aph1b acts causally upstream of or within synaptic transmission, glutamatergic (occurs in brain) [genetic interaction: PMID 18626010]
- Aph1b acts causally upstream of or within membrane protein ectodomain proteolysis (occurs in brain) [genetic interaction: PMID 18626010]
- Aph1b acts causally upstream of or within short-term memory (occurs in brain) [genetic interaction: PMID 18626010]
Other statements:
- Aph1b (part of gamma-secretase complex) [direct assay: PMID 19299585]